Organism: Homo sapiens
Source: CORUM
Cell line: AML cell lines (FLG 29.1, K562, NB4, KG1, HL60, TF1)
Purification: anti bait coimmunoprecipitation
Reference: PMID 17420287

Subunits (3):
- KCNH2 (potassium voltage-gated channel subfamily H member 2): Voltage-gated inwardly rectifying potassium channel KCNH2
- FLT1 (fms related receptor tyrosine kinase 1): Vascular endothelial growth factor receptor 1
- ITGB1 (integrin subunit beta 1): Integrin beta-1

Complex: FLT1-ITGB1-KCNH2(isoform B) complex
FLT1 forms a membrane complex with hERG1B isoform and integrin-beta1 in AML cell lines. Stimulation with VEGF165, PlGF6, or the ITGB1 activating antibody TS2/16, increased the complex formation and increased the number of migrating leukemia cells. Furthermore, proper activity of hERG1 channel is crucial for the switching on of FLT1 signaling activity, as well as for AML cell migration. hERG1B is a truncated isoform of hERG1 that, although lacking most of the N-terminus, produces functional hERG currents. hERG1B is mainly expressend in leukemia cells.
Synonyms: FLT-1-hERG1B-ITGB1 complex
Functions: cell surface receptor protein tyrosine kinase signaling pathway; regulation of cell migration; cellular response to vascular endothelial growth factor stimulus; vascular endothelial growth factor signaling pathway; regulation of angiogenesis; vascular endothelial growth factor receptor signaling pathway
